LRRC41 (Homo sapiens): relations recorded in Comparative Toxicogenomics Database

LRRC41 is affected by 2,2',4,4'-Tetrabromodiphenyl ether [PMID 31675489]; 2,4,6-tribromophenol [PMID 31675489]; 3,3',5,5'-tetrabromobisphenol A [PMID 31675489]; FR900359 [PMID 37730182]; N(alpha)-methyl-L-tryptophan [PMID 31054353]; Selenium [PMID 19244175]; Vitamin E [PMID 19244175]; acrolein [PMID 32699268]; alpha-pinene [PMID 32699268]; antimycin A [PMID 33512557]; benzo[a]pyrene [PMID 30157460]; bortezomib [PMID 20977926]; caffeine [PMID 35688186]; cisplatin [PMID 27594783]; cytarabine [PMID 21198554]; fenpyroximate [PMID 33512557]; ketoconazole [PMID 36621641]; lead(0) [PMID 19921347]; methylarsonous acid [PMID 23487506]; ozone [PMID 32699268]; picoxystrobin [PMID 33512557]; quercetin [PMID 35688186]; rotenone [PMID 33512557]; tebufenpyrad [PMID 33512557]; trichostatin A [PMID 24935251, 28542535].
LRRC41 is affected by valproic acid [PMID 17292431, 23179753, 24935251, 25979313, 28001369, 29154799]; volatile organic compound [PMID 32699268].